Oxidative stress from dysregulated NOX activation and mitochondrial dysfunction regulates the signaling pathways involved in initiating and maintaining AF
NADPH Oxidases and Oxidative Stress in the Pathogenesis of Atrial Fibrillation. Roberto Ramos-Mondragón, et al. Antioxidants (Basel). 2023 Oct;12(10). PMC10604902, F1

Oxidative stress from dysregulated NOX activation and mitochondrial dysfunction regulates the signaling pathways involved in initiating and maintaining AF. The hyperactivation of NOX1, NOX2, and NOX4 can regulate various signaling pathways in the heart that are involved in the initiation and maintenance of AF. When NOX1 levels/activity are increased, it can lead to microvascular dysfunction in diastolic dysfunction and metabolic syndrome, risk factors for AF. Excess NOX2 activity triggers the onset of AF and is linked to myofibril damage and decreased connexin expression. Additionally, NOX2 can activate PKCε and increase the constitutively active form of acetylcholine-dependent K+ current (IKAch). Increased NOX2 expression is associated with reduced cardiac channel expression (INa) and atrial APD in pacing-induced AF in diet-induced obese mice. Potassium channel expression (Kv1.5) and current (IKur) were significantly increased. Baseline serum NOX4 levels in patients with AF have a significant independent association with paroxysmal and persistent/permanent AF. RyR2 oxidation, diastolic SR Ca2+ leak, and increased NOX2 and NOX4 expression are causatively associated with AF. NOX4 can also induce CaMKII activation, which increases susceptibility to AF. Tachypacing-induced Ca+-handling abnormalities in HL-1 myocytes are mediated by NOX2/NOX4-induced HAS/HA/CD44 signaling pathway. NOX4 and CD44 increase atrial fibrosis and susceptibility to AF. Cardiomyocytes from patients with AF exhibit increased levels of ROS in the mitochondria, structural abnormalities, impaired function, decreased ATP production, and reduced expression of enzymes involved in fatty acid utilization and glycolysis. These mitochondrial dysfunctions and myocardial oxidative stress contribute to shortened APDs, which lead to reentry.

Text mining of the figure suggests these Homo sapiens genes: NOX1, CXCR2, CXCL1, NOX4, RYR2, CD44, STAT3
